MNXR108928: reaction in the MetaNetX namespace

Reaction: cis-4-carboxymethylenebut-2-en-4-olide (MNXM732407) + chloride (MNXM735978) = 2-[(2R)-2-chloro-2,5-dihydro-5-oxofuryl]acetate (MNXM733093)
Mass and charge balanced.
Compounds:
- cis-4-carboxymethylenebut-2-en-4-olide (MNXM732407; chebi:18371), C6H4O4, charge 0, SMILES O=C(O)/C=C1\C=CC(=O)O1
- chloride (MNXM735978; chebi:17996), Cl, charge -1, SMILES [Cl-]
- 2-[(2R)-2-chloro-2,5-dihydro-5-oxofuryl]acetate (MNXM733093; chebi:85538), C6H4ClO4, charge -1, SMILES O=C([O-])C[C@@]1(Cl)C=CC(=O)O1

The same reaction in each source database:
- KEGG R04500: 2-Chloro-2,5-dihydro-5-oxofuran-2-acetate <=> cis-4-Carboxymethylenebut-2-en-4-olide + Hydrochloric acid
